Curated chemical-gene interactions, Comparative Toxicogenomics Database
Organism: Homo sapiens

Interactions in context:
- CSF2 protein affects the susceptibility to [Nitroblue Tetrazolium co-treated with the compound] (PMID 8471626)

Effects on cell and tissue processes:
- [Cadmium affects cellular metabolic process] which affects the abundance of the compound, in Granulosa Cells, Cell Line, Tumor (PMID 38290317)

Compound: methyl 2,5-dihydroxycinnamate (MeSH C067472)
